Pathway figure: ADAM17‐triggered TNF signalling protects the ageing Drosophila retina from lipid droplet‐mediated degeneration
Paper: ADAM17‐triggered TNF signalling protects the ageing Drosophila retina from lipid droplet‐mediated degeneration. Sonia Muliyil, et al. EMBO J. 2020 Sep 1;39(17):e104415. PMC7459420, F8
Candidate Homo sapiens genes, from OCR of the figure and alias matching: ADAM17, TNF, MAPK8, MAPK9, MAPK10

Caption: Cleavage of full length TNF/Eiger by ADAM17 leads to the production of soluble TNF/Eiger, which can engage the TNF receptor, Grindelwald. TNF signalling inhibits the production of mitochondrial ROS inside pigmented glial cells, through unknown mechanisms. In the absence of TNF signalling, glial‐generated ROS combines with ROS from neighbouring photoreceptor neurons to trigger production of LDs. Upon their later dispersal, the combination of fatty acids and ROS leads to high levels of toxic peroxidated lipids, which are toxic to the glia. Finally, glial degeneration is followed by neuronal degeneration.
